# NADK
Organism: Homo sapiens
Identifier: O95544
Protein name: NAD kinase

Regulation collected from pathway and interaction resources:
Signalling regulators without a cited paper, each inhibits NADK: HSPA1A, HSPA1B [Wang]
Signalling regulators without a cited paper, each acts on NADK: PRKCD, PRKCG [PhosphoSite]
CEBPA (CCAAT/enhancer-binding protein alpha) regulates transcription of NADK [HOCOMOCO, JASPAR, PAZAR, DoRothEA confidence C; PMID 20219941]
ESR2 (Estrogen receptor beta) regulates transcription of NADK [PAZAR; PMID 21235772]
SMARCA4 (SWI/SNF-related matrix-associated actin-dependent regulator of chromatin subfamily A member 4) regulates transcription of NADK [PAZAR; PMID 19505939]
Phosphorylation at Ser46 by PRKCD [PhosphoSite]; PRKCG [PhosphoSite]
Phosphorylation at Ser64 by PRKCD [PhosphoSite]; PRKCG [PhosphoSite]
Binding partners, no direction known: EEF1G [HPRD, SPIKE; PMID 16169070]; GLRX3 [HPRD, SPIKE; PMID 16189514]; LNX1 [HPRD, HuRI, IntAct, SPIKE; PMID 16189514, 29892012, 32296183, 16713569]; NUDT18 [HPRD, SPIKE; PMID 16189514, 17145710]; SDCBP [HuRI, IntAct; PMID 25416956, 31515488, 32296183]; YWHAG [DOMINO, HINT, IntAct, SPIKE; PMID 15324660, 17353931, 33961781, 35271311, 17145710]; YWHAZ [HINT, IntAct, SPIKE; PMID 15161933, 17353931, 33961781, 17145710]

Intercellular roles and location: intracellular